Voltage-depenent L-type calcium channel

Organism: Homo sapiens

Subunits
Voltage-dependent L-type calcium channel subunit alpha-1C (CACNA1C, UniProt Q13936). Voltage-sensitive calcium channels (VSCC) mediate the entry of calcium ions into excitable cells and are also involved in a variety of calcium-dependent processes, including muscle contraction, hormone or neurotransmitter release, gene expression, cell motility, cell division and cell death. The isoform alpha-1C gives rise to L-type calcium currents. Long-lasting (L-type) calcium channels belong to the 'high-voltage activated' (HVA) group. They are blocked by dihydropyridines (DHP), phenylalkylamines, benzothiazepines, and by omega-agatoxin-IIIA (omega-Aga-IIIA). They are however insensitive to omega-conotoxin- GVIA (omega-CTx-GVIA) and omega-agatoxin-IVA (omega-Aga-IVA). Calcium channels containing the alpha-1C subunit play an important role in excitation-contraction coupling in the heart. The various isoforms display marked differences in the sensitivity to DHP compounds. Binding of calmodulin or CABP1 at the same regulatory sites results in an opposit effects on the channel function
Voltage-dependent calcium channel subunit alpha-2/delta-2 (CACNA2D2, UniProt Q9NY47). The alpha-2/delta subunit of voltage-dependent calcium channels regulates calcium current density and activation/inactivation kinetics of the calcium channel. Acts as a regulatory subunit for P/Q-type calcium channel (CACNA1A), N-type (CACNA1B), L-type (CACNA1C OR CACNA1D) and possibly T-type (CACNA1G). Overexpression induces apoptosis
Voltage-dependent L-type calcium channel subunit beta-1 (CACNB1, UniProt Q02641). The beta subunit of voltage-dependent calcium channels contributes to the function of the calcium channel by increasing peak calcium current, shifting the voltage dependencies of activation and inactivation, modulating G protein inhibition and controlling the alpha-1 subunit membrane targeting

Transport
Calcium: Extracellular Space => Cardiomyocyte, Cytosol; transporter in Cardiomyocyte, Cell Membrane